# The Minor Capsid Protein, gp7 of Baccilus subtilis Phage SPP1 (gp7) Family (TC 9.B.78)

Transporter Classification Database family. Class 9: Incompletely Characterized Transport Systems; subclass 9.B: Putative transport proteins.

Gp7 is a minor capsid protein of the Bacillus subtilis bacteriophage SPP1. Homologous proteins are found in numerous phages. Deletion of gene 7 from the SPP1 genome yielded a mutant phage (SPP1del7) with reduced burst-size. SPP1del7 infections led to normal assembly of virus particles whose morphology, DNA and protein composition was undistinguishable from wild-type virions. However, only approximately 25% of the viral particles that lack gp7 were infectious (Vinga et al., 2006). SPP1del7 particles caused a reduced depolarization of the B. subtilis membrane in infection assays suggesting a defect in virus genome traffic to the host cell. A higher number of SPP1del7 DNA ejection events led to abortive release of DNA to the culture medium when compared with wild-type infections. DNA ejection in vitro showed that no detectable gp7 is co-ejected with the SPP1 genome and that its presence in the virion correlated with anchoring of released DNA to the phage particle. The release of DNA from wild-type phages was slower than that from SPP1del7 suggesting that gp7 controls DNA exit from the virion. This feature is proposed to play a central role in supporting correct routing of the phage genome from the virion to the cell cytoplasm (Vinga et al., 2006). Antiviral agents, BIT225, benzamine, amantadine and NN-DNJ all interact with a heptameric form of p7 (Dahl et al. 2017).

gp7 facilitates the transport reaction:

Phage DNA (phage particle) → Phage DNA (host cytoplasm)